# N0-N1a:*-C7a:*-*
KEGG reaction class RC02804 (atom-type changes at the reaction centre, the different atoms and the matched atoms)

## Substrate-product pairs
  Ammonia / Carbamoyl phosphate

## Reactions
  2 ATP + HCO3- + Ammonia <=> 2 ADP + Orthophosphate + Carbamoyl phosphate (R07641)
  ATP + Ammonia + HCO3- <=> ADP + Carbamoyl phosphate + H2O (R00150)
  2 ATP + Ammonia + CO2 + H2O <=> 2 ADP + Orthophosphate + Carbamoyl phosphate (R00149)

## Pathways
  Arginine biosynthesis (rn00220)
  Purine metabolism (rn00230)
  Alanine, aspartate and glutamate metabolism (rn00250)
  Nitrogen metabolism (rn00910)
  Metabolic pathways (rn01100)
  Biosynthesis of secondary metabolites (rn01110)
  Microbial metabolism in diverse environments (rn01120)
  Carbon metabolism (rn01200)
  Biosynthesis of amino acids (rn01230)

## Orthologs
  carbamate kinase [EC:2.7.2.2] (K00926)
  carbamoyl-phosphate synthase (ammonia) [EC:6.3.4.16] (K01948)
